Reaction: alpha-D-glucose (MNXM1105027) + indole-3-acetyl-1D-myo-inositol (MNXM1106758) = myo-inositol (MNXM1105941) + 1-O-(indol-3-ylacetyl)-beta-D-glucose (MNXM1879)
Mass and charge balanced.
Compounds:
- alpha-D-glucose (MNXM1105027; chebi:17925), C6H12O6, charge 0, SMILES OC[C@H]1O[C@H](O)[C@H](O)[C@@H](O)[C@@H]1O
- indole-3-acetyl-1D-myo-inositol (MNXM1106758; chebi:15711), C16H19NO7, charge 0, SMILES O=C(CC1=CNC2=CC=CC=C12)O[C@@H]1[C@H](O)[C@H](O)[C@@H](O)[C@H](O)[C@H]1O
- myo-inositol (MNXM1105941; chebi:17268), C6H12O6, charge 0, SMILES O[C@H]1[C@H](O)[C@@H](O)[C@H](O)[C@@H](O)[C@H]1O
- 1-O-(indol-3-ylacetyl)-beta-D-glucose (MNXM1879; chebi:17990), C16H19NO7, charge 0, SMILES O=C(CC1=CNC2=CC=CC=C12)O[C@@H]1O[C@H](CO)[C@@H](O)[C@H](O)[C@H]1O

The same reaction in each source database:
- ModelSEED: L-Inositol + Indole-3-acetyl-beta-1-D-glucose = Indole-3-acetyl-myo-inositol + alpha-D-Glucose

Names: Indole-3-acetyl-beta-1-D-glucoside:myo-inositol indoleacetyltransferase; R04333; indoleacetylglucose--inositol O-acyltransferase
EC numbers: 2.3.1.72 (indoleacetylglucose--inositol O-acyltransferase)
Source identifiers: ModelSEED rxn15457
MetaNetX MNXR173375
